Organism: Homo sapiens
Source: CORUM
Cell line: HeLa cells
Purification: affinity chromatography technology; cosedimentation through density gradient
Reference: PMID 14759373

Subunits (2):
- CTCF (CCCTC-binding factor): Transcriptional repressor CTCF
- SET (SET nuclear proto-oncogene): Protein SET

Complex: CTCF-SET complex
The template-activating factor I (Taf-1/set) is not found associated with nucleophosmin, confirming that Taf-1/set forms a separate complex with CTCF (PMID:14759373).
Synonyms: CTFC-TAF1 complex
Functions: nucleus; regulation of DNA-templated transcription
